Anti-adapter protein IraP (iraP, b0382, UniProt P0AAN9)

Organism: Escherichia coli K-12 MG1655
General function: positive regulation of transcription, DNA-templated
Specific function: Inhibits RpoS proteolysis by regulating RssB activity, thereby increasing the stability of the sigma stress factor RpoS especially during phosphate starvation, but also in stationary phase and during nitrogen starvation. Its effect on RpoS stability is due to its interaction with RssB, which probably blocks the interaction of RssB with RpoS, and the consequent delivery of the RssB-RpoS complex to the ClpXP protein degradation pathway.

Gene Ontology:
Function: anti-sigma factor antagonist activity; cellular response to phosphate starvation; cytoplasm; negative regulation of protein catabolic process; positive regulation of transcription, DNA-templated